# EZH2
Organism: Homo sapiens
Modification: methylation
Protein name: Histone-lysine N-methyltransferase EZH2

Substrates and sites (the sources may list a subunit or partner of the modifying enzyme):
1. H3C3: Lys28 [SIGNOR; PMID 24987060]